Organism: Homo sapiens
Modification: methylation

Substrates and sites (the sources may list a subunit or partner of the modifying enzyme):
1. ACIN1: Lys654 [dbPTM; PMID 18438403]
2. CDYL: Lys135 [dbPTM; PMID 18438403]
3. [this protein]: Lys185 [dbPTM; PMID 18438403]
4. ERCC6: Lys170 [dbPTM; PMID 18438403]; Lys170 [dbPTM; PMID 18438403]; Lys297 [dbPTM; PMID 18438403]; Lys297 [dbPTM; PMID 18438403]; Lys448 [dbPTM; PMID 18438403]; Lys448 [dbPTM; PMID 18438403]; Lys1054 [dbPTM; PMID 18438403]
5. H3-3B: Lys57 [dbPTM; PMID 17194708, 22387026]
6. H3C13: Lys57 [dbPTM; PMID 17194708, 22387026]
7. H3C3: Lys57 [dbPTM; PMID 17194708, 22387026]
8. HDAC1: Lys432 [dbPTM; PMID 18438403]
9. KLF12: Lys313 [dbPTM; PMID 18438403]
10. TP53: Lys373 [dbPTM; PMID 20118233]
11. WIZ: Lys1162 [dbPTM; PMID 18438403]

Enzyme: EHMT2
Protein name: Histone-lysine N-methyltransferase EHMT2